Causal activity model. Organism: Danio rerio.

1. activity of crocc2 [mutant phenotype: PMID 33720362]
   is causally upstream of or within bone remodeling [mutant phenotype: PMID 33720362]

Gene products: crocc2

Model: bone plasticity enabled by crocc2 (D.rerio)